Ortholog: 2-oxoisovalerate ferredoxin oxidoreductase beta subunit
KEGG ortholog K00187
Symbol: vorB
EC: 1.2.7.7

Reactions catalysed
3-Methyl-2-oxobutanoic acid + CoA + 2 Oxidized ferredoxin <=> 2-Methylpropanoyl-CoA + CO2 + 2 Reduced ferredoxin + H+ (R07160)
4-Methyl-2-oxopentanoate + CoA + 2 Oxidized ferredoxin <=> 3-Methylbutanoyl-CoA + CO2 + 2 Reduced ferredoxin + H+ (R08566)
(S)-3-Methyl-2-oxopentanoic acid + CoA + 2 Oxidized ferredoxin <=> (S)-2-Methylbutanoyl-CoA + CO2 + 2 Reduced ferredoxin + H+ (R08567)

Pathways
Valine, leucine and isoleucine degradation (map00280)
Metabolic pathways (map01100)
2-Oxocarboxylic acid metabolism (map01210)

Functional classification
Enzymes > 1. Oxidoreductases > 1.2  Acting on the aldehyde or oxo group of donors > 1.2.7  With an iron-sulfur protein as acceptor > 1.2.7.7  3-methyl-2-oxobutanoate dehydrogenase (ferredoxin)
Enzymes of 2-oxocarboxylic acid metabolism [br01601.html] > 2-Oxoacid oxidizing enzymes

Cross-references
COG: COG1013
GO: 0043807

References
Heider J et al. Characterization of 2-ketoisovalerate ferredoxin oxidoreductase, a new and reversible coenzyme A-dependent enzyme involved in peptide fermentation by hyperthermophilic archaea. J Bacteriol 178:780-7 (1996) PMID:8550513 [P.furiosus]
Kletzin A and Adams MW. Molecular and phylogenetic characterization of pyruvate and 2-ketoisovalerate ferredoxin oxidoreductases from Pyrococcus furiosus and pyruvate ferredoxin oxidoreductase from Thermotoga maritima. J Bacteriol 178:248-57 (1996) PMID:8550425
Tersteegen A et al. Structures and functions of four anabolic 2-oxoacid oxidoreductases in Methanobacterium thermoautotrophicum. Eur J Biochem 244:862-8 (1997) PMID:9108258
